Text mining of the figure suggests these Homo sapiens genes: AHR, ADO, FADD, DES

Caption: Overview of metabolic pathways that lead to the production of fatty acids and fatty acid-derived chemicals. The fatty acid biosynthesis (orange), β-oxidation cycle (blue), and the biosynthesis pathway of fatty acid-derived chemicals (gray) are presented. The enzymes of fatty acid metabolism in S. cerevisiae is in blue, in E. coli is in black, and the enzymes for conversion of fatty acids to their derivatives from other organisms is in red. AAR, acyl-ACP reductase; ACC1, acetyl-CoA carboxylase; AccABCD, a four subunits, biotin carboxyl carrier protein (AccB), biotin carboxylase (AccC), and acetyl-CoA carboxytransferase (AccA, AccD); Acr1 & Acr2, acyl-CoA reductase; ADC, aldehyde decarbonylase; ADH, alcohol dehydrogenase; ADO, aldehyde-deformylating oxygenase; AHR, aldehyde reductase; BVMO, Baeyer–Villiger mono-oxygenase; CAR, carboxylic acid reductase; CER1, fatty aldehyde decarbonylase Des, fatty acid desaturase; DGAT1, acyl-CoA:diacylglycerol acyltransferase; Elo, fatty acid elongase; FAA1 & FAA4, long-chain fatty acyl-CoA synthetase; FAA2 & FAA3, fatty acyl-CoA synthetase; FabA & FabZ, β-hydroxy acyl-ACP dehydratase; FabB, β-keto acyl-ACP synthase I; FabD, malonyl-CoA:ACP transacylase; FabF, β-keto acyl-ACP synthase II; FabG, β-keto acyl-ACP reductase; FabH, β-keto acyl-ACP synthase III; FabI, enoyl acyl-ACP reductase; FadA & FadI, β-keto acyl-CoA thiolase; FadB & FadJ, enoyl-CoA hydratase/β-hydroxy acyl-CoA dehydrogenase; FadD, fatty acyl-CoA synthase; FadE, acyl-CoA dehydrogenase; FadM, long-chain acyl-CoA thioesterase III; FAMT, fatty acid methyltransferase; FAR, fatty acid reductase; FAS1, acyl-CoA:ACP transferase/β-hydroxyl acyl-ACP dehydratase/acyl-ACP reductase; FAS2, acyl-ACP synthase/β-keto acyl-ACP synthase; FOX2, enoyl-CoA hydratase/β-hydroxyl acyl-CoA dehydrogenase; LipL, lactonizing lipase; OhyA, oleate hydratase; OleABCD, a four protein families for long-chain olefin biosynthesis; OleTJE, Jeotgalicoccus sp terminal olefin-forming fatty acid decarboxylase; OIs, a type I polyketide synthase for α-olefin biosynthesis; PaaF, 2,3-dehydroadipyl-CoA hydratase; PhaJ & PhaC, polyhydroxyalkanoate (PHA) synthases to yield medium-chain length polyester (mcl-PHA); POX1, fatty acyl-CoA oxidase; POT1, β-keto acyl-CoA thiolase; TE, acyl-ACP thioesterase; WS/DGAT, wax ester synthase/acyl-CoA:diacylglycerol acyltransferase.
Paper: Production of Fatty Acid-Derived Valuable Chemicals in Synthetic Microbes. Ai-Qun Yu, et al. Front Bioeng Biotechnol. 2014;2:78. PMC4275033, F1
Pathway figure: Metabolic pathways that lead to the production of fatty acids and fatty acid-derived chemicals
